Bioactive compounds as therapeutic modulators of metabolic syndrome: targeting inflammation and gut microbiota regulation
Bioactive compounds as therapeutic modulators of metabolic syndrome: targeting inflammation and gut microbiota regulation. Magdalene Eno Udobi, et al. Front Physiol. 2026 Apr 28;17(NA). PMC13160729, F6

Action of food bioactives on cytoplasmic and nuclear signaling pathways

Text mining of the figure suggests these Homo sapiens genes: KEAP1, VDR, IL1B
